Data on one enzyme class from the literature (BRENDA)
Reaction: hydrolysis of proteins, such as azocasein
Substrates and products in Saccharolobus solfataricus: azocasein + H2O -> fragments of azocasein [Hu 2012]
Metals and ions in Saccharolobus solfataricus: Zn2+ (5 mM, stimulates activity up to 160%, contains a zinc-binding motif) [Hu 2012]
Activators (+) in Saccharolobus solfataricus: leupeptin (1 mM, 1.7fold activation) [Hu 2012]; PMSF (5 mM, 1.2fold activation) [Hu 2012]
Inhibitors (-) in Saccharolobus solfataricus: 1,10-phenanthroline (10 mM, 90% inhibition) [Hu 2012]; Co2+ (5 mM, 91% inhibition) [Hu 2012]; Cu2+ (5 mM, 37% inhibition) [Hu 2012]; E-64 (0.01 mM, 44% inhibition) [Hu 2012]; EDTA (5 mM, complete inhibition) [Hu 2012]; Fe2+ (5 mM, 93% inhibition) [Hu 2012]; Hg2+ (5 mM, 15% inhibition) [Hu 2012]; Mg2+ (5 mM, 97% inhibition) [Hu 2012]; Mn2+ (5 mM, 37% inhibition) [Hu 2012]; N-ethylmaleimide (5 mM, 64% inhibition) [Hu 2012]; Sr2+ (5 mM, 83% inhibition) [Hu 2012]
Variants in Saccharolobus solfataricus: C416G (4% of the activity compared to wild-type enzyme, azocasein as substrate) [Hu 2012]; E229D (11% of the activity compared to wild-type enzyme, azocasein as substrate) [Hu 2012]; H228F (8% of the activity compared to wild-type enzyme, azocasein as substrate) [Hu 2012]; H233Y (14% of the activity compared to wild-type enzyme, azocasein as substrate) [Hu 2012]
Subunits in Saccharolobus solfataricus: dimer (2 * 55000, the protein forms disulfide bond via the Cys416 residue, yielding protein dimer that is the active form of the enzyme, SDS-PAGE) [Hu 2012]
Molecular weight in Saccharolobus solfataricus: 55000 Da (2 * 55000, the protein forms disulfide bond via the Cys416 residue, yielding protein dimer that is the active form of the enzyme, SDS-PAGE) [Hu 2012]
pH optimum in Saccharolobus solfataricus: 7 [Hu 2012]
pH range in Saccharolobus solfataricus: 6-9 (6: more than 75% of maximal activity, pH 9: about 80% of maximal activity) [Hu 2012]
Temperature optimum in Saccharolobus solfataricus: 55-60 °C [Hu 2012]
Temperature range in Saccharolobus solfataricus: 45-85 °C (45°C: about 85% of maximal activity, 85°C: about 60% of maximal activity) [Hu 2012]
Cloning in Saccharolobus solfataricus: overexpression in Escherichia coli [Hu 2012]

Enzyme: EC 3.4.24.B29: Sulfolobus solfataricus metalloendopeptidase.
Class: Hydrolases > Acting on peptide bonds (peptidases) > Metalloendopeptidases
Synonyms: Sso0660, TldD
Protein in Saccharolobus solfataricus: tldD (Q7LXP6) [Hu 2012]
Names used in Saccharolobus solfataricus: Sso0660 [Hu 2012]; TldD [Hu 2012]

References:
[Hu 2012] Hu, Y.; Peng, N.; Han, W.; Mei, Y.; Chen, Z.; Feng, X.; Liang, Y.X.; She, Q. An archaeal protein evolutionarily conserved in prokaryotes is a zinc-dependent metalloprotease (2012), Biosci. Rep., 32, 609-618.